Novel PEPPSI-Type NHC Pd(II) Metallosurfactants on the Base of 1H-Imidazole-4,5-dicarboxylic Acid: Synthesis and Catalysis in Water–Organic Media
Novel PEPPSI-Type NHC Pd(II) Metallosurfactants on the Base of 1H-Imidazole-4,5-dicarboxylic Acid: Synthesis and Catalysis in Water–Organic Media. Vladimir Burilov, et al. Nanomaterials (Basel). 2022 Nov;12(22):4100. PMC9694788, S2

Synthetic pathway for Pd PEPPSI complexes 4 (a,b).
